Possible Homo sapiens genes, matched automatically to the figure's text: SMO, CD4, CXCR4

Caption: Novel therapeutic strategies against aggressive and recurrent epithelial cancers by molecular targeting distinct signaling pathways and multidrug resistance-associated molecules involved in aggressive behavior and resistance phenotype of tumorigenic and migrating cancer stem/progenitor cells. The anti-carcinogenic effects induced by a monoclonal antibody (mAb) directed against CD133 or CD44 stem cell-like marker or Wingless (Wnt) ligand of Wnt/β-catenin tumorigenic pathway are shown. Moreover, the cytotoxic effects induced by diverse pharmacological agents such as the selective inhibitors of receptor tyrosine kinase (RTK) activity “gefitinib or erlotinib”, smoothened (SMO) hedgehog signaling element “cyclopamine or IPI-269609”, CXC chemokine receptor 4 (CXCR4) “AMD3100” on cancer stem/progenitor cell behavior are indicated. Particularly, the anti-proliferative, anti-invasive, anti-metastatic and/or apoptotic effects induced by these pharmacological agents in cancer stem/progenitor cells through down-regulation of expression levels of numerous gene products are indicated. In addition, the potent inhibitory effect mediated by a mAb or specific inhibitor of ATP-binding cassette (ABC) multidrug transporter on drug efflux and aldehyde dehydrogenase (ALDH) “diethylaminobenzaldehyde, DEAB” on drug metabolism concomitant with intracellular drug accumulation and decreased drug resistance is also illustrated.
Paper: Novel Therapies Against Aggressive and Recurrent Epithelial Cancers by Molecular Targeting Tumor- and Metastasis-Initiating Cells and Their Progenies. Murielle Mimeault, et al. Anticancer Agents Med Chem. ;10(2):137-151. PMC2997522, F2
Pathway figure: Novel Therapies Against Aggressive and Recurrent Epithelial Cancers by Molecular Targeting Tumor- and Metastasis-Initiating Cells and Their Progenies
